adenosine ribonucleotides de novo biosynthesis (MetaCyc pathway; reactions matched in BKMS-react)

- adenylosuccinate synthase (EC 6.3.4.4) [Homo sapiens ADSS1, ADSS2; Mus musculus Adss1, Adss2; Saccharomyces cerevisiae S288C ADE12; Escherichia coli K-12 purA; Arabidopsis thaliana PURA; Bacillus subtilis subsp. subtilis str. 168 purA]: GTP + IMP + L-aspartate = GDP + phosphate + N6-(1,2-dicarboxyethyl)-AMP
   note: natural substrates
   ids: KEGG R01135; MetaCyc ADENYLOSUCCINATE-SYNTHASE-RXN; SABIO-RK 228; BRENDA BR141
- adenylosuccinate lyase (EC 4.3.2.2) [Homo sapiens ADSL; Mus musculus Adsl; Saccharomyces cerevisiae S288C ADE13; Escherichia coli K-12 purB; Bacillus subtilis subsp. subtilis str. 168 purB]: N6-(1,2-dicarboxyethyl)AMP = fumarate + AMP
   note: natural substrates
   ids: KEGG R01083; MetaCyc AMPSYN-RXN; SABIO-RK 306; BRENDA BR3432
- adenosine kinase (EC 2.7.1.20) [Homo sapiens ADK; Mus musculus Adk; Saccharomyces cerevisiae S288C ADO1; Arabidopsis thaliana ADK1, ADK2]; nucleoside-triphosphate-adenylate kinase (EC 2.7.4.10) [Homo sapiens AK3; Mus musculus Ak3; Saccharomyces cerevisiae S288C ADK2]; (deoxy)adenylate kinase (EC 2.7.4.11); UMP/CMP kinase (EC 2.7.4.14) [Homo sapiens CMPK2, CMPK1; Mus musculus Cmpk2, Cmpk1; Saccharomyces cerevisiae S288C URA6; Arabidopsis thaliana UMK1, UMK2, UMK3]; adenylate kinase (EC 2.7.4.3) [Homo sapiens AK1, AK2, AK5, AK6, AK7, AK8; Mus musculus Ak1, Ak2, Ak5, Ak6, Ak7, Ak8; Saccharomyces cerevisiae S288C ADK1, FAP7; Escherichia coli K-12 adk; Arabidopsis thaliana ADK, At5g47840, ADK2, ADK1, At5g35170, At2g39270, AAK6, At3g01820; Bacillus subtilis subsp. subtilis str. 168 adk]; [5-(aminomethyl)furan-3-yl]methyl phosphate kinase (EC 2.7.4.31); nucleoside-phosphate kinase (EC 2.7.4.4) [Homo sapiens AK1, AK4, AK9; Mus musculus Ak1, Ak4, Ak9]; guanylate kinase (EC 2.7.4.8) [Homo sapiens GUK1; Mus musculus Guk1; Saccharomyces cerevisiae S288C GUK1; Escherichia coli K-12 gmk; Arabidopsis thaliana GK-1, GK-2, GK3; Bacillus subtilis subsp. subtilis str. 168 gmk]; dTMP kinase (EC 2.7.4.9) [Homo sapiens DTYMK; Mus musculus Dtymk; Saccharomyces cerevisiae S288C CDC8; Escherichia coli K-12 tmk; Arabidopsis thaliana ZEU1; Bacillus subtilis subsp. subtilis str. 168 tmk]; firefly luciferase (EC 1.13.12.7): ATP + AMP = 2 ADP
   note: natural substrates
   ids: KEGG R00127; MetaCyc ADENYL-KIN-RXN; SABIO-RK 82; BRENDA BR47850
Gene names in square brackets are Swiss-Prot proteins with that EC number.